Organism: Salmonella typhimurium (strain LT2 / SGSC1412 / ATCC 700720)

Member: tRNA-cytidine(32) 2-sulfurtransferase, gene ttcA (STM1654), UniProt Q8ZP88, EC 2.8.1.-
  cytidine(32) in tRNA + S-sulfanyl-L-cysteinyl-[cysteine desulfurase] + AH2 + ATP => 2-thiocytidine(32) in tRNA + L-cysteinyl-[cysteine desulfurase] + A + AMP + diphosphate + H(+) [RHEA:57048] PMID:14729701
  Cofactors: Mg(2+), [4Fe-4S] cluster
  Location: Cytoplasm
  Evidence for the pathway: experimental (PMID:14729701)
Member: Sulfur carrier protein TusA, gene tusA (STM3578), UniProt P67100
  Location: Cytoplasm
  Function: Sulfur carrier protein involved in sulfur trafficking in the cell. Part of a sulfur-relay system required for 2-thiolation during synthesis of 2-thiouridine of the modified wobble base 5-methylaminomethyl-2-thiouridine (mnm(5)s(2)U) in tRNA. Interacts with IscS and stimulates its cysteine desulfurase activity. Accepts an activated sulfur from IscS, which is then transferred to TusD, and thus determines the direction of sulfur flow from IscS to 2-thiouridine formation. Also appears to be involved in sulfur transfer for the biosynthesis of molybdopterin.
  Evidence for the pathway: by sequence model

Pathway: tRNA modification in Salmonella typhimurium (strain LT2 / SGSC1412 / ATCC 700720).
